methylarsonous acid detoxification II (MetaCyc pathway; reactions matched in BKMS-react)

1. dioxygen + methylarsonous acid + NADPH = H2O + methylarsonate + NADP+
   enzyme:  (EC 1.20.1.M1)
   note: natural substrates
   ids: MetaCyc RXN-21018
Gene names in square brackets are Swiss-Prot proteins with that EC number.